Regulated entity: ADORA1
Type: protein
Organism: Homo sapiens
Identifier: P30542
Protein name: Adenosine receptor A1

Curated causal relations that act on it:
- ADA (Adenosine deaminase) up-regulates the activity of ADORA1 by binding.
  Evidence (PMID 18680557; in vitro): The results show that human ADA, apart from reducing the adenosine concentration and thus preventing A(1)R desensitization, binds to A(1)R behaving as an allosteric effector that markedly enhances agonist affinity and increases receptor functionality.
- adenosine (small molecule) up-regulates the activity of ADORA1 by binding.
  Evidence (PMID 14662005; in vitro): Adenosine is a physiological nucleoside which acts as an autocoid and activates G protein-coupled membrane receptors, designated A1, A2A, A2B and A3.
- adenosine (small molecule) up-regulates the activity of ADORA1 by chemical activation.
  Evidence (PMID 31160049; Homo sapiens, HEK-293A cell; Ligand-GPCR dataset): Here we systematically quantified ligand-induced interactions between 148 GPCRs and all 11 unique G alpha subunit C-termini. For each receptor, we probed chimeric G alpha subunit activation via a transforming growth factor-alpha (TGF alpha) shedding response in HEK293 cells lacking endogenous Gq/11- and G12/13- signaling.   We defined positive coupling if any member of the subfamily scored LogRAi ≥ -1 and negative coupling if all of the members scored LogRAi < -1 (Figure 3A-B). ROC analysis gives AUC = 0.78 (Figure S4A) when considering high-confidence known coupling data and suggested a threshold of LogRAi ≥ -1.0 for defining true couplings.   The score associated to this interaction has a LogRAi ≥ -1.0.
- ZMYND8 (MYND-type zinc finger-containing chromatin reader ZMYND8) increases the expression of ADORA1 by transcriptional regulation.
  Evidence (PMID 21620140; Homo sapiens, HeLa cell): We also confirmed transcriptional coactivator functions of ZMYND8 in ERα-driven reporter assays and on endogenous E2-dependent genes (Figure 5F,G). siRNA knockdown of ZMYND8 showed markedly decreased transcription at the presumptive ERα/Z3 target genes ADORA1 and NAV2, while the classical ERα targets pS2/TFF1 and GREB1 appear to be less affected (Figure 5G), suggesting likely gene-specificity of ZMYND8.